Caption: Gene expression profiles of heme synthesis pathways in mutant strains of Synechocystis sp. PCC 6803 based on the overexpression of 12 heme synthesis genes from Synechocystis sp. PCC 6803 and 10 heme synthesis genes from Synechococcus elongatus PCC 7942. The colour of the scale in the graph indicates the degree of up- and down-regulation of the gene. We used −ΔΔCt (−9 to 9) values corresponding to the colour of the scale (red indicates up-regulation, blue indicates down-regulation). The higher the value, the redder the colour, the higher the degree of gene upregulation. The lower the value, the darker the blue colour, the higher the degree of gene downregulation. Each cell of the table on the scale corresponds to a mutant strain (names are indicated in the table). The table next to each gene corresponds to the expression of this gene in the 22 mutant strains.
Paper: Promoting Heme and Phycocyanin Biosynthesis in Synechocystis sp. PCC 6803 by Overexpression of Porphyrin Pathway Genes with Genetic Engineering. Kai Cao, et al. Mar Drugs. 2023 Jul;21(7):403. PMC10382063, F9
Pathway figure: Promoting Heme and Phycocyanin Biosynthesis in Synechocystis sp. PCC 6803 by Overexpression of Porphyrin Pathway Genes with Genetic Engineering
